Pathway figure: Simplified representation of KEGG phenylpropanoid pathway
Paper: Network Analysis Combining Proteomics and Metabolomics Reveals New Insights Into Early Responses of Eucalyptus grandis During Rust Infection. Alline Sekiya, et al. Front Plant Sci. 2020;11:604849. PMC7817549, F8

Caption: Simplified representation of KEGG phenylpropanoid pathway. Enzymes identified in protein modules are highlighted in red according to their response within each genotype and protein-module assessed. Resistant-R3 and susceptible-S4 genotypes are indicated with square and circle shapes, respectively. Protein modules were represented by their module colors. e.c. numbers correspond to: e.c. 2.1.1.68—caffeate O-methyltransferase enzyme; e.c. 1.1.1.195—cinnamyl-alcohol dehydrogenase; e.c. 1.2.1.68—coniferyl-aldehyde dehydrogenase; e.c. 1.11.1.7—peroxidase; e.c. 2.3.1.133—shikimate O-hydroxycinnamoyltransferase. Enzymes and related precursors and products, which are not present in “R” and “S” protein modules, were removed.
